glycitin
Rattus norvegicus, Comparative Toxicogenomics Database, MeSH C433283

Interactions in context:
- glycitin inhibits the reaction [APP protein binds to APP protein] (PMID 17323972)
- [Genistein co-treated with daidzein co-treated with glycitin co-treated with genistin co-treated with daidzin co-treated with glycitein] results in decreased expression of CYP11A1 mRNA (PMID 28964809)
- [Genistein co-treated with daidzein co-treated with glycitin co-treated with genistin co-treated with daidzin co-treated with glycitein] results in increased expression of DNMT1 mRNA (PMID 28964809)
- [Genistein co-treated with daidzein co-treated with glycitin co-treated with genistin co-treated with daidzin co-treated with glycitein] results in increased expression of DNMT3A mRNA (PMID 28964809)
- [Genistein co-treated with daidzein co-treated with glycitin co-treated with genistin co-treated with daidzin co-treated with glycitein] results in increased expression of ESR2 mRNA (PMID 28964809)
- [Genistein co-treated with daidzein co-treated with glycitin co-treated with genistin co-treated with daidzin co-treated with glycitein] results in decreased expression of HSD3B1 mRNA (PMID 28964809)
- Decitabine inhibits the reaction [[Genistein co-treated with daidzein co-treated with glycitin co-treated with genistin co-treated with daidzin co-treated with glycitein] results in decreased expression of NR5A1 mRNA] (PMID 28964809)
- [Genistein co-treated with daidzein co-treated with glycitin co-treated with genistin co-treated with daidzin co-treated with glycitein] results in decreased expression of NR5A1 mRNA (PMID 28964809)
- [Genistein co-treated with daidzein co-treated with glycitin co-treated with genistin co-treated with daidzin co-treated with glycitein] results in decreased expression of NR5A1 protein (PMID 28964809)
- [Genistein co-treated with daidzein co-treated with glycitin co-treated with genistin co-treated with daidzin co-treated with glycitein] results in increased methylation of NR5A1 promoter (PMID 28964809)
- [Genistein co-treated with daidzein co-treated with glycitin co-treated with genistin co-treated with daidzin co-treated with glycitein] results in decreased expression of STAR mRNA (PMID 28964809)
- [Genistein co-treated with daidzein co-treated with glycitin co-treated with genistin co-treated with daidzin co-treated with glycitein] results in decreased expression of STAR protein (PMID 28964809)

Effects on cell and tissue processes:
- [Genistein co-treated with daidzein co-treated with glycitin co-treated with genistin co-treated with daidzin co-treated with glycitein] affects estrus, in Vagina (PMID 28964809)
- [Genistein co-treated with daidzein co-treated with glycitin co-treated with genistin co-treated with daidzin co-treated with glycitein] affects metestrus, in Vagina (PMID 28964809)
- [Genistein co-treated with daidzein co-treated with glycitin co-treated with genistin co-treated with daidzin co-treated with glycitein] results in decreased positive regulation of estradiol secretion, in Serum (PMID 28964809)
- [Genistein co-treated with daidzein co-treated with glycitin co-treated with genistin co-treated with daidzin co-treated with glycitein] results in decreased positive regulation of estradiol secretion, in Granulosa Cells, Cells, Cultured (PMID 28964809)
- [Genistein co-treated with daidzein co-treated with glycitin co-treated with genistin co-treated with daidzin co-treated with glycitein] results in decreased positive regulation of progesterone secretion, in Granulosa Cells, Cells, Cultured (PMID 28964809)
